RAB5C (RAB5C, member RAS oncogene family)
Signalling relations curated in SPIKE. Organism: Homo sapiens.

- Member of: Rab GTPases (family)
- Interacts with: VHL (Y2H) [PMID 17145710]; EPB41 (Y2H) [PMID 17145710, 17353931]; IKBKE (Y2H) [PMID 17145710, 17353931]; ARRB2 (Y2H) [PMID 17145710, 17353931]; RAB5A (Y2H) [PMID 17145710, 17353931]; HLA-B (Y2H) [PMID 17145710, 17353931]; SUN2 (IP) [PMID 17353931]; TRAF6 (Y2H) [PMID 17145710, 17353931]; OSGEP (Y2H) [PMID 17145710, 17353931]; DSTYK (Y2H) [PMID 17145710, 17353931]